A mathematical model

Component interface
  values: YCP = YCP_init nanomolar
  d(YCP)/dtime = V1 * YC / (Kp + YC) - (V2 * YCP / (Kdp + YCP) + vd * YCP / (Kd + YCP) + kdn * YCP)

This is Modeling the mammalian circadian clock: sensitivity analysis and multiplicity of oscillatory mechanisms (CellML model, repository biosimulations/biosimulations-physiome).

Publication: PMID 15363675

This is an import for the model "leloup_2004_1.1model.cellml". It is used to define a reoccuring structure within the model and may be used for multiple equations in the model. This file is known to run only in OpenCell in conjunction with the base file.
Modeling the mammalian circadian clock: sensitivity analysis and multiplicity of oscillatory mechanisms, Jean-Christophe Leloup and Albert Goldbeter, 2004, Journal of Theoretical Biology, 230, 541-562. PubMed ID: 15363675